EC 3.1.1.8: cholinesterase (BRENDA) (part 10 of 26)
Reaction: an acylcholine + H2O = choline + a carboxylate

Inhibitors (-) (continued):
- BW284c51 (i.e. 1,5-bis(4-allyldimethylammoniumphenyl)-pentan-3-one dibromide, seletive inhibition of acetylthiocholine esterase activity); Aporrectodea caliginosa, Aporrectodea nocturna, Aporrectodea rosea, Lumbricus castaneus, Lumbricus terrestris, Eisenia andrei [Rault 2007, Caselli 2006a]
- BW284c51 (i.e. bis(4-allyl dimethyl ammoniumphenyl) pentane-3-one dibromide); Homo sapiens [Boopathy 2007]
- BW284c51 (inhibits acetylthiocholinesterase and propionylthiocholinesterase activities, but not butyrylthiocholineesterase activity); Potamopyrgus antipodarum [Gagnaire 2008]
- BW284c51 (inhibits acetylthiocholinesterase, propionylthiocholinesterase and butyrylthiocholineesterase activities); Valvata piscinalis [Gagnaire 2008]
- BW284c51 (irreversible inhibitor); Homo sapiens [Kamal 2007]
- BW284c51 (reversible inhibitor); Dugesia japonica [Hagstrom 2017]
- BW284c51 (specific inhibition of acetylthiocholinesterase activity); Eisenia andrei [Caselli 2006b]
- Carbaryl; Eisenia andrei, Diopatra neapolitana [Caselli 2006a, Caselli 2006b, Mennillo 2017]
- Carbaryl (low inhibition, irreversible inhibitor); Dugesia japonica [Hagstrom 2017]
- Carbaryl (selectively inhibits isozyme E1); Eisenia fetida [Aamodt 2007]
- carbofuran; Diopatra neapolitana [Mennillo 2017]
- carinatumin A; Equus caballus [Loizzo 2008]
- carvacrol (54.6%inhibition at 1 mM); Equus caballus [Orhan 2008c]
- carvacrol (isolated from Thymus vulgaris essential oil); Equus caballus [Loizzo 2008]
- Cd2+; Pecten jacobaeus [Stefano 2008]
- cherylline; Equus caballus [Loizzo 2008]
- Chlordiazepoxide; Equus caballus [Zhan 2005]
- chlordiazepoxide HCl; Equus caballus [Chiou 2005]
- chlordiazepoxide HCl (reversible mixed-type inhibition); Equus caballus [Zhan 2005]
- chlorobenzene (reversible); Equus caballus [Järv 1982]
- chlorogenic acid (30.8% inhibition at 1 mM); Homo sapiens [Orhan 2008a]
- chlorpromazine (not inhibitory to EC 3.1.1.7); Homo sapiens [Darvesh 2004]
- chlorpyrifos; Homo sapiens [Jun 2008]
- chlorpyrifos (an anticholinesterase organophosphate insecticide used in the production of food derived from animal, fruit and horticultural origin. The therapeutic treatment of castrated male bovines treated with chlorpyrifos does not cause changes in the variables evaluated, i.e. total proteins, liver enzymes, urea, and creatinine); Bos taurus [Ferre 2018]
- chlorpyrifos (inhibits the enzyme and is toxic and lethal to the earthworm when exposed to the organohosphorus insecticide); Eisenia fetida [Aamodt 2007]
- chlorpyrifos (the enzyme activity is significantly decreased by environmental realistic chlorpyrifos concentrations of 2.86 and 14.2 nM after seven days of contact); Potamopyrgus antipodarum [Gagnaire 2008]
- chlorpyrifos oxon (90% inhibition at 50 nM, recombinant bovine BChE (rBoBChE) expressed in serum-free culture medium spontaneously reactivates from inhibition by chlorpyrifos oxon at a rate of 0.0023/min and ages at a rate of 0.0138/min, reactivation by dilution, overview); Bos taurus [Dafferner 2017]
- chlorpyrifos oxon (Michaelis-Menten kinetics, ki: 3048 nM/h, KD: 2.02 nM); Homo sapiens [Shenouda 2009]
- chlorpyrifos oxon (irreversible inhibitor); Dugesia japonica [Hagstrom 2017]
- chlorpyrifos-oxon; Homo sapiens [Geyer 2008]
- chlorpyriphos-oxon (irreversible inhibitor); Palaemon serratus [Frasco 2010]
- choline (competitive); Homo sapiens [Cengiz 2002]
- citral (32.6% inhibition at 1 mM); Equus caballus [Orhan 2008c]
- citronellal (60.6% inhibition at 1 mM); Equus caballus [Orhan 2008c]
- citronellol (55.4% inhibition at 1 mM); Equus caballus [Orhan 2008c]
- clomipramine (competitive inhibition); Homo sapiens [Ahmed 2008]
- corydine (specific for BChE); Equus caballus [Loizzo 2008]
- crinamidine; Equus caballus [Loizzo 2008]
- crinamine; Equus caballus [Loizzo 2008]
- crinine; Equus caballus [Loizzo 2008]
- cryptotanshinone (uncompetitive inhibitor); Homo sapiens [Wong 2010]
- cuminyl alcohol (18.1% inhibition at 1 mM); Equus caballus [Orhan 2008c]
- CuSO4; Pseudomonas aeruginosa, Homo sapiens [Nagasawa 1976, Brown 1981]
- Cycloartenol; Equus caballus [Jung 2010]
- cyclopentyl phenothiazine carbamate; Homo sapiens [Darvesh 2008]
- cyclophostin; Equus caballus [Mohammed 2017]
- cyclosarin; Homo sapiens [Zorbaz 2018]
- cyclosarin (a methylfluorophosphonate, enzyme reactivation by oximes, overview); Homo sapiens [Bartling 2007]
- cyclosarin (strongest inhibitor); Oryza sativa [Corbin 2018]
- cymserine; Equus caballus [Loizzo 2008]
- cymserine (50% inhibition at 53 - 100 nM at substrate concentrations 0.025 - 0.8 mM, detailed kinetic analysis); Homo sapiens [Kamal 2006]
- cymserine (BChE selective inhibitor); Equus caballus [Chen 2011]
- cymserine (inhibition in the nanomolar range); Homo sapiens [Giacobini 2003]
- D-borneol (12.1% inhibition at 1 mM); Equus caballus [Orhan 2008c]
- dec-N-dimethylregeline; Equus caballus [Loizzo 2008]
- decamethonium; Homo sapiens, Sus scrofa [Saxena 2018]
- decamethonium (binding structure from analysis of the crystal structure determined at 2.3 A resolution, overview. Decamethonium spans the gorge of BChE); Homo sapiens [Meirer 2016]
- decursidin (competitive inhibition); Equus caballus [Ali 2018]
- dehydroevodiamine hydrochloride (isolated from Evodia rutaecarpa); Equus caballus [Loizzo 2008]
- demethyldebromoflustramine B; Homo sapiens [Rivera-Becerril 2008]
- DFP; Pecten jacobaeus [Stefano 2008]
- di-n-butyl 2-chlorophenyl phosphate (irreversible inhibition); Equus caballus [Nakayama 2017]
- di-n-butyl 2-methylbenzyl phosphate; Equus caballus [Nakayama 2017]
- di-n-butyl 2-methylphenyl phosphate (reversible inhibition); Equus caballus [Nakayama 2017]
- di-n-butyl 2-naphthyl phosphate; Equus caballus [Nakayama 2017]
- di-n-butyl 2-phenylethyl phosphate; Equus caballus [Nakayama 2017]
- di-n-butyl 3,4,5-trimethylphenyl phosphate; Equus caballus [Nakayama 2017]
- di-n-butyl 3,4-dimethylphenyl phosphate; Equus caballus [Nakayama 2017]
- di-n-butyl 3,5-dimethylphenyl phosphate; Equus caballus [Nakayama 2017]
- di-n-butyl 3-methylbenzyl phosphate; Equus caballus [Nakayama 2017]
- di-n-butyl 3-methylphenyl phosphate (reversible inhibition); Equus caballus [Nakayama 2017]
- di-n-butyl 4-methylbenzyl phosphate; Equus caballus [Nakayama 2017]
- di-n-butyl 4-methylphenyl phosphate (reversible inhibition); Equus caballus [Nakayama 2017]
- di-n-butyl naphthalen-1-yl phosphate; Equus caballus [Nakayama 2017]
- di-n-butyl phenyl phosphate; Equus caballus [Nakayama 2017]
- di-n-pentyl phenyl phosphate; Equus caballus [Nakayama 2017]
- diazepam; Equus caballus [Chiou 2005]
- diazepam (reversible mixed-type inhibition); Equus caballus [Zhan 2005]
- diazinon; Dugesia japonica [Hagstrom 2018]
- diazinon (an insecticide toxic to the fish via inhibition of brain cholinesterase); Channa striata [Van Cong 2006]
- diazinon oxon (high inhibition, irreversible inhibitor); Dugesia japonica [Hagstrom 2017]
- diazoxon (second order rate constant for inhibition is 77000000 per M and min); Homo sapiens [Schopfer 2005]
- Dibucaine; Homo sapiens [Primo-Parmo 1997]
- dichlorvos; Sparus aurata [Albendin 2017]
- dichlorvos (enzyme activity can be restored by incubation with pyridine-2-aldoxime methochloride); Gallotia galloti [Sanchez-Hernandez 2002]
- dichlorvos (irreversible inhibitor); Dugesia japonica [Hagstrom 2017]
- dichlorvos (organophosphate insecticide); Palaemon serratus [Frasco 2008]
- dicyclohexyl phenyl phosphate; Equus caballus [Nakayama 2017]
- diethyl 2-naphthyl phosphate; Equus caballus [Nakayama 2017]
- diethyl 3,5-dimethylphenyl phosphate; Equus caballus [Nakayama 2017]
- Diethyl p-nitrophenyl phosphate (0.001 mM, 71% inhibition; i.e. paraoxon); Vigna radiata var. radiata [Riov 1973]
- Diethyl p-nitrophenyl phosphate (i.e. paraoxon); Sus scrofa [Chemnitius 1992]
- diethyl phenyl phosphate; Equus caballus [Nakayama 2017]
- diethylphosphochloridate; Equus caballus [Brown 1981]
- diethylphosphofluoridate; Equus caballus [Brown 1981]
- dihydrobenzodioxepine cymserine (i.e. DHBDC); Homo sapiens [Kamal 2007]
- dihydrocarvone (66.5% inhibition at 1 mM); Equus caballus [Orhan 2008c]
- dihydrotanshinone (uncompetitive inhibitor); Homo sapiens [Wong 2010]
- diisopropyl fluorophosphate (comparison of inhibitory potency in brain tissue of different Salmonidae); Oncorhynchus gorbuscha, Oncorhynchus keta, Oncorhynchus kisutch, Oncorhynchus nerka, Salmo salar [Kovalev 2004]
- diisopropyl fluorophosphate (comparison with inhibitory potency in brain tissue of different Salmonidae); Berryteuthis magister [Kovalev 2004]
- diisopropyl fluorophosphate (inhibition, aging, and reactivation kinetics); Homo sapiens, Sus scrofa [Saxena 2018]
- diisopropyl phosphorofluoridate (rank order of decreasing inhibition: soman, sarin, diisopropyl phosphorofluoridate, echothiohate, paraoxon); Homo sapiens [Ashani 2004]
- diisopropylfluorophosphate; Homo sapiens [Geyer 2008]
- diisopropylfluorophosphate (DFP, selective inhibitor); Equus caballus [Zhukovskii 2003]
- diisopropylphosphofluoridate; Pseudomonas aeruginosa, Sus scrofa [Brown 1981]
- diisopropylphosphofluoridate (DFP, irreversible, covalent inhibition); Sus scrofa [Chemnitius 1992]
- diisopropylphosphofluoridate (diisopropyl fluorophosphate); Equus caballus [Brown 1981]
- diisopropylphosphofluoridate (irreversible inhibition); Pseudomonas aeruginosa [Nagasawa 1976]
- dimethyl phenyl phosphate; Equus caballus [Nakayama 2017]
- dipropan-2-yl phosphorofluoridate; Berryteuthis magister, Todarodes pacificus [Rozengart 2017]
- donepezil; Homo sapiens, Equus caballus [Rizzo 2009, Belluti 2008, Darvesh 2008, Yoon 2013, Sultana 2017, Wieckowska 2015, Kosak 2018, Ali 2017]
- donepezil (50% inhibition at 0.004 mM); Homo sapiens [Giacobini 2003]
- donepezil (50% inhibition at 4150 nM); Homo sapiens [Luo 2005]
- donepezil (reversible inhibitor); Dugesia japonica [Hagstrom 2017]
- donepezil (standard drug against Alzheimer's disease, mixed type inhibition, Ki: 1.41 mg/ml); Oreochromis niloticus [Suganthy 2010]
- Echothiophate (an organophosphorous compound, inhibition kinetics, overview); Homo sapiens [Masson 2007]
- Echothiophate (enzyme spontaneously reactivates with a half-life of 4.3 h); Rattus norvegicus [Boeck 2002]
- edrophonium; Homo sapiens, Sus scrofa [Saxena 2018]
- edrophonium (lower inhibition); Homo sapiens [Meirer 2016]
- edrophonium (reversible inhibitor); Dugesia japonica [Hagstrom 2017]
- EDTA (inhibitory above 1 mM); Homo sapiens [Mehrani 2004]
- ent-kaur-16-en-19-oic-acid; Equus caballus [Jung 2009]
- ent-pimar-15-en-8 alpha, 19-diol; Equus caballus [Jung 2009]
- ent-pimara-8(14),15-diene-19-oic acid; Equus caballus [Jung 2009]
- ent-pimara-8(14),15-diene-19-ol; Equus caballus [Jung 2009]
- epibuphasine; Equus caballus [Loizzo 2008]
- epiglucoisatisin (an alkaloid isolated from Isatis tinctoria); Equus caballus [Ahmad 2008]
- epivittatine; Equus caballus [Loizzo 2008]
- eptastigmine (50% inhibition at 5 nM); Homo sapiens [Luo 2005]
- eptastigmine (inhibition in the nanomolar range); Homo sapiens [Giacobini 2003]
- eserine; Oreochromis niloticus, Potamopyrgus antipodarum, Valvata piscinalis, Aporrectodea caliginosa, Aporrectodea nocturna, Aporrectodea rosea, Lumbricus castaneus, Lumbricus terrestris, Eisenia andrei, Mus musculus, Pseudopleuronectes yokohamae, Parophrys vetulus, Gambusia yucatana, Diopatra neapolitana [Rodriguez-Fuentes 2004, Gagnaire 2008, Rault 2007, Caselli 2006a, Caselli 2006b, Ko 2007, Jung 2007, Rodriguez-Fuentes 2008, Rodriguez-Fuentes 2016, Mennillo 2017]
- eserine (cholinesterase from female fish is more sensitive to pesticide inhibition); Pleuronichthys verticalis [Rodriguez-Fuentes 2008]
- eserine (i.e. physostigmine, as hemisulfate salt, 82% inhibition at 1 mM, 72% at 0.05 mM); Biomphalaria glabrata [Kristoff 2006]
- eserine (i.e. physostigmine, as hemisulfate salt, 94% inhibition at 0.001 mM, 88% at 0.01 mM); Lumbriculus variegatus [Kristoff 2006]
- eserine (native enzyme, 50% inhibition at 5 nM, recombinant enzyme, 50% inhibition at 5 nM); Homo sapiens [Cerasoli 2005]
- eserine (non-selective cholinesterase inhibitor, more than 90% inhibition at 0.1 mM); Anguilla anguilla [Valbonesi 2011]
- ethanolic extract from Pimpinella anisodes (IC50: 362.1 microgram/ml); Equus caballus [Menichini 2009]
- ethopropazine; Equus caballus, Homo sapiens, Sus scrofa, Bos taurus [Yuecel 2008, Saxena 2018, Pope 2015, Dafferner 2017]
- ethopropazine (ethopropazine is a substituted phenothiazine with a marked specificity for BChE. The 9000fold difference in Ki between hAChE and hBChE reflects this specificity, structure from analysis of the crystal structure determined at 2.35 A resolution, overview); Homo sapiens [Meirer 2016]
- ethopropazine (inhibition in the nanomolar range); Homo sapiens [Giacobini 2003]
- ethopropazine (inhibits at low substrate concentrations, inhibition mechanism); Equus caballus [Golicnik 2002]
- ethopropazine (not inhibitory to EC 3.1.1.7); Homo sapiens [Darvesh 2004]
- ethopropazine (reversible inhibitor); Dugesia japonica [Hagstrom 2017]
- ethopropazine (selective inhibition); Sus scrofa [Worek 2008]
- ethopropazine (specific inhibitor); Homo sapiens [Ahmed 2008]
- ethopropazine hydrochloride; Rattus norvegicus [Vigny 1978]
- ethopropazine hydrochloride (0.1 mM, complete inhibition); Gallus gallus [Treskatis 1992]
- ethopropazine hydrochloride (1 mM, 28% inhibition); Vigna radiata var. radiata [Riov 1973]
- ethyl 1-(3-(1H-imidazol-1-yl)propyl)-2-(4-nitrophenyl)-1H-benzo[d]imidazole-5-carboxylate (best inhibitor); Homo sapiens [Yoon 2013]
- ethyl [2-[(5aS,7R,9aS)-1-formyl-7-hydroxy-4-methoxy-6,7-dihydrodibenzo[b,d]furan-9a(5aH)-yl]ethyl]methylcarbamate; Equus caballus [Loizzo 2008]
- ethyl [2-[(5aS,7R,9aS)-7-hydroxy-1-(hydroxymethyl)-4-methoxy-6,7-dihydrodibenzo[b,d]furan-9a(5aH)-yl]ethyl]methylcarbamate; Equus caballus [Loizzo 2008]
- ethyl carbamate; Homo sapiens [Darvesh 2008]
- ethyl carbamoyl (native enzyme, 50% inhibition at 10 nM, recombinant enzyme, 50% inhibition at 5 nM); Homo sapiens [Cerasoli 2005]
- ethylsarin (a methylfluorophosphonate, enzyme reactivation by oximes, overview); Homo sapiens [Bartling 2007]
- eugenol (45.4% inhibition at 1 mM); Equus caballus [Orhan 2008c]
- farnesol (33.0% inhibition at 1 mM); Equus caballus [Orhan 2008c]
- fenobucarb (an insecticide toxic to the fish via inhibition of brain cholinesterase); Channa striata [Van Cong 2006]
- fisetin; Homo sapiens [Katalinic 2010]
- fluoride (reversible inhibitor, forms a complex with the enzyme); Homo sapiens [Ashani 2004]
- Foeniculum vulgare essential oil (flowering, 65.4% inhibition; fully-mature, 71.6% inhibition); Equus caballus [Orhan 2008c]
- FP-biotin (i.e. 10-(fluoroethoxyphosphinyl)-N-(biotinamidopentyl)decanamide, second order rate constant for inhibition is 160000000 per M and min, binding affinity is about 5.8 nM); Homo sapiens [Schopfer 2005]
- galangin; Homo sapiens [Katalinic 2010]
- galantamin; Equus caballus [Zdrazilova 2006]
- galantamine; Equus caballus, Homo sapiens [Torres 2012, Sultana 2017, Begum 2018, Altaf 2018, Larik 2018, Kosak 2018, Ali 2017]
- galantamine (50% inhibition at 0.0073 mM); Homo sapiens [Giacobini 2003]
- galantamine (slight reversible inhibition); Homo sapiens [Walsh 2007]

References:
[Riov 1973] Riov, J.; Jaffe, M.J. Cholinesterases from plant tissues (1973), Plant Physiol., 51, 520-528.
[Nagasawa 1976] Nagasawa, T.; Sugisaki, H.; Tani, Y.; Ogata, K. Purification and characterization of butyrylcholine-hydrolyzing enzyme from Pseudomonas polycolor (1976), Biochim. Biophys. Acta, 429, 817-827.
[Vigny 1978] Vigny, M.; Gisiger, V.; Massoulie, J. Nonspecific cholinesterase and acetylcholinesterase in rat tissues: molecular forms, structural and catalytic properties, and significance of the two enzymes (1978), Proc. Natl. Acad. Sci. USA, 75, 2588-2592.
[Brown 1981] Brown, S.S.; Kalow, W.; Pilz, W.; Whittaker, M.; Woronick, C.L. The plasma cholinesterase: a new perspective (1981), Adv. Clin. Chem., 22, 1-123.
[Järv 1982] Järv, J.; Speek, M. Reversible inhibition of butyrylcholinesterase with aromatic hydrocarbons (1982), Biochim. Biophys. Acta, 706, 174-178.
[Chemnitius 1992] Chemnitius, J.M.; Chemnitius, G.C.; Haselmeyer, K.H.; Kreuzer, H.; Zech, R. Cholinesterases of heart muscle (1992), Biochem. Pharmacol., 43, 823-829.
[Treskatis 1992] Treskatis, S.; Ebert, C.; Layer, P.G. Butyrylcholinesterase from chicken brain is smaller than that from serum: its purification, glycosylation, and membrane association (1992), J. Neurochem., 58, 2236-2247.
[Primo-Parmo 1997] Primo-Parmo, S.L.; Lightstone, H.; La Du, B.N. Characterization of an unstable variant (BChE115D) of human butyrylcholinesterase (1997), Pharmacogenetics, 7, 27-34.
[Golicnik 2002] Golicnik, M.; Sinko, G.; Simeon-Rudolf, V.; Grubic, Z.; Stojan, J. Kinetic Model of ethopropazine Interaction with horse serum butyrylcholinesterase and its docking into the active site (2002), Arch. Biochem. Biophys., 398, 23-31.
[Boeck 2002] Boeck, A.T.; Schopfer, L.M.; Lockridge, O. DNA sequence of butyrylcholinesterase from the rat: expression of the protein and characterization of the properties of rat butyrylcholinesterase (2002), Biochem. Pharmacol., 63, 2101-2110.
[Sanchez-Hernandez 2002] Sanchez-Hernandez, J.C.; Sanchez, B.M. Lizard cholinesterases as biomarkers of pesticide exposure: Enzymological characterization (2002), Environ. Toxicol. Chem., 21, 2319-2325.
[Zhukovskii 2003] Zhukovskii, Y.G. On establishment of individuality of the cholinesterase enzyme in the studied preparation (2003), J. Evol. Biochem. Physiol., 39, 281-290.
[Cengiz 2002] Cengiz, D.; Cokugras, A.N.; Tezcan, E.F. A new perspective on thermal inactivation kinetics of human serum butyrylcholinesterase (2002), J. Protein Chem., 21, 145-149.
[Giacobini 2003] Giacobini, E. Cholinesterases: New roles in brain function and in Alzheimer's disease (2003), Neurochem. Res., 28, 515-522.
[Ashani 2004] Ashani, Y.; Segev, O.; Balan, A. The effect of fluoride on the scavenging of organophosphates by human butyrylcholinesterase in buffer solutions and human plasma (2004), Toxicol. Appl. Pharmacol., 194, 90-99.
[Kamal 2006] Kamal, M.A.; Al-Jafari, A.A.; Yu, Q.S.; Greig, N.H. Kinetic analysis of the inhibition of human butyrylcholinesterase with cymserine (2006), Biochim. Biophys. Acta, 1760, 200-206.
[Darvesh 2004] Darvesh, S.; McDonald, R.S.; Penwell, A.; Conrad, S.; Darvesh, K.V.; Mataija, D.; Gomez, G.; Caines, A.; Walsh, R.; Martin, E. Structure-activity relationships for inhibition of human cholinesterases by alkyl amide phenothiazine derivatives (2004), Bioorg. Med. Chem., 13, 211-222.
[Zhan 2005] Zhan, C.G.; Gao, D. Catalytic mechanism and energy barriers for butyrylcholinesterase-catalyzed hydrolysis of cocaine (2005), Biophys. J., 89, 3863-3872.
[Cerasoli 2005] Cerasoli, D.M.; Griffiths, E.M.; Doctor, B.P.; Saxena, A.; Fedorko, J.M.; Greig, N.H.; Yu, Q.S.; Huang, Y.; Wilgus, H.; Karatzas, C.N.; Koplovitz, I.; Lenz, D.E. In vitro and in vivo characterization of recombinant human butyrylcholinesterase (Protexia) as a potential nerve agent bioscavenger (2005), Chem. Biol. Interact., 157-158, 363-365.
[Schopfer 2005] Schopfer, L.M.; Voelker, T.; Bartels, C.F.; Thompson, C.M.; Lockridge, O. Reaction kinetics of biotinylated organophosphorus toxicant, FP-biotin, with human acetylcholinesterase and human butyrylcholinesterase (2005), Chem. Res. Toxicol., 18, 747-754.
[Chiou 2005] Chiou, S.Y.; Lai, G.W.; Tsai, Y.H.; Lee, Y.R.; Lin, L.Y.; Lin, G.L. Kinetics and mechanisms of acetylcholinesterase and butyrylcholinesterase inhibition by cardiovascular drugs and benzodiazepines (2005), J. Chin. Chem. Soc., 52, 843-848.
[Kovalev 2004] Kovalev, N.N.; Rozengart, E.V.; Chepkasova, A.I. Comparative study of substrate-inhibitor specificity of brain cholinesterase activity of pacific salmon fish of the Salmonidae family (2004), J. Evol. Biochem. Physiol., 40, 258-263.
[Luo 2005] Luo, W.; Yu, Q.s.; Zhan, M.; Parrish, D.; Deschamps, J.R.; Kulkarni, S.S.; Holloway, H.W.; Alley, G.M.; Lahiri, D.K.; Brossi, A.; Greig, N.H. Novel anticholinesterases based on the molecular skeletons of furobenzofuran and methanobenzodioxepine (2005), J. Med. Chem., 48, 986-994.
[Rodriguez-Fuentes 2004] Rodriguez-Fuentes, G.; Gold-Bouchot, G. Characterization of cholinesterase activity from different tissues of Nile tilapia (Oreochromis niloticus) (2004), Mar. Environ. Res., 58, 505-509.
[Mehrani 2004] Mehrani, H. Simplified procedures for purification and stabilization of human plasma butyrylcholinesterase (2004), Proc. Biochem., 39, 877-882.
[Walsh 2007] Walsh, R.; Martin, E.; Darvesh, S. A versatile equation to describe reversible enzyme inhibition and activation kinetics: modeling beta-galactosidase and butyrylcholinesterase (2007), Biochim. Biophys. Acta, 1770, 733-746.
[Masson 2007] Masson, P.; Froment, M.; Gillon, E.; Nachon, F.; Darvesh, S.; Schopfer, L.M. Kinetic analysis of butyrylcholinesterase-catalyzed hydrolysis of acetanilides (2007), Biochim. Biophys. Acta, 1774, 1139-1147.
[Gagnaire 2008] Gagnaire, B.; Geffard, O.; Xuereb, B.; Margoum, C.; Garric, J. Cholinesterase activities as potential biomarkers: Characterization in two freshwater snails, Potamopyrgus antipodarum (Mollusca, Hydrobiidae, Smith 1889) and Valvata piscinalis (Mollusca, Valvatidae, Mueller 1774) (2008), Chemosphere, 71, 553-560.
[Boopathy 2007] Boopathy, R.; Rajesh, R.V.; Darvesh, S.; Layer, P.G. Human serum cholinesterase from liver pathological samples exhibit highly elevated aryl acylamidase activity (2007), Clin. Chim. Acta, 380, 151-156.
[Rault 2007] Rault, M.; Mazzia, C.; Capowiez, Y. Tissue distribution and characterization of cholinesterase activity in six earthworm species (2007), Comp. Biochem. Physiol. B, 147B, 340-346.
[Caselli 2006a] Caselli, F.; Gastaldi, L.; Gambi, N.; Fabbri, E. In vitro characterization of cholinesterases in the earthworm Eisenia andrei (2006), Comp. Biochem. Physiol. C, 143, 416-421.
[Caselli 2006b] Caselli, F.; Gastaldi, L.; Gambi, N.; Fabbri, E. In vitro characterization of cholinesterases in the earthworm Eisenia andrei (2006), Comp. Biochem. Physiol. C, 143C, 416-421.
[Van Cong 2006] Van Cong, N.; Phuong, N.T.; Bayley, M. Sensitivity of brain cholinesterase activity to diazinon (BASUDIN 50EC) and fenobucarb (BASSA 50EC) insecticides in the air-breathing fish Channa striata (Bloch, 1793) (2006), Environ. Toxicol. Chem., 25, 1418-1425.
[Aamodt 2007] Aamodt, S.; Konestabo, H.S.; Sverdrup, L.E.; Gudbrandsen, M.; Reinecke, S.A.; Reinecke, A.J.; Stenersen, J. Recovery of cholinesterase activity in the earthworm Eisenia fetida Savigny following exposure to chlorpyrifos (2007), Environ. Toxicol. Chem., 26, 1963-1967.
[Ko 2007] Ko, S.O.; Kim, T.H.; Lee, H.K.; Lee, J.C.; Cho, E.S. Temporospatial localization of acetylcholinesterase activity in the dental epithelium during mouse tooth development (2007), Life Sci., 81, 1235-1240.
[Jung 2007] Jung, J.H.; Addison, R.F.; Shim, W.J. Characterization of cholinesterases in marbled sole, Limanda yokohamae, and their inhibition in vitro by the fungicide iprobenfos (2007), Mar. Environ. Res., 63, 471-478.
[Kamal 2007] Kamal, M.A.; Klein, P.; Luo, W.; Li, Y.; Holloway, H.W.; Tweedie, D.; Greig, N.H. Kinetics of human serum butyrylcholinesterase inhibition by a novel experimental alzheimer therapeutic, dihydrobenzodioxepine cymserine (2007), Neurochem. Res., 33, 745-753.
[Stefano 2008] Stefano, B.; Ilaria, C.; Silvano, F. Cholinesterase activities in the scallop Pecten jacobaeus: characterization and effects of exposure to aquatic contaminants (2008), Sci. Total Environ., 392, 99-109.
[Kristoff 2006] Kristoff, G.; Guerrero, N.V.; de DAngelo, A.M.; Cochon, A.C. Inhibition of cholinesterase activity by azinphos-methyl in two freshwater invertebrates: Biomphalaria glabrata and Lumbriculus variegatus (2006), Toxicology, 222, 185-194.
[Bartling 2007] Bartling, A.; Worek, F.; Szinicz, L.; Thiermann, H. Enzyme-kinetic investigation of different sarin analogues reacting with human acetylcholinesterase and butyrylcholinesterase (2007), Toxicology, 233, 166-172.
[Zdrazilova 2006] Zdrazilova, P.; Stepankova, S.; Komersova, A.; Vranova, M.; Komers, K.; Cegan, A. Kinetics of 13 new cholinesterase inhibitors (2006), Z. Naturforsch. C, 61, 611-617.
[Yuecel 2008] Yuecel, Y.Y.; Tacal, O.; Ozer, I. Comparative effects of cationic triarylmethane, phenoxazine and phenothiazine dyes on horse serum butyrylcholinesterase (2008), Arch. Biochem. Biophys., 478, 201-205.
[Geyer 2008] Geyer, B.C.; Woods, R.R.; Mor, T.S. Increased organophosphate scavenging in a butyrylcholinesterase mutant (2008), Chem. Biol. Interact., 175, 376-379.
[Jun 2008] Jun, D.; Musilova, L.; Kuca, K.; Kassa, J.; Bajgar, J. Potency of several oximes to reactivate human acetylcholinesterase and butyrylcholinesterase inhibited by paraoxon in vitro (2008), Chem. Biol. Interact., 175, 421-424.
[Rizzo 2009] Rizzo, S.; Cavalli, A.; Ceccarini, L.; Bartolini, M.; Belluti, F.; Bisi, A.; Andrisano, V.; Recanatini, M.; Rampa, A. Structure-activity relationships and binding mode in the human acetylcholinesterase active site of pseudo-irreversible inhibitors related to xanthostigmine (2009), ChemMedChem, 4, 670-679.
[Loizzo 2008] Loizzo, M.R.; Tundis, R.; Menichini, F.; Menichini, F. Natural products and their derivatives as cholinesterase inhibitors in the treatment of neurodegenerative disorders: an update (2008), Curr. Med. Chem., 15, 1209-1228.
[Rodriguez-Fuentes 2008] Rodriguez-Fuentes, G.; Armstrong, J.; Schlenk, D. Characterization of muscle cholinesterases from two demersal flatfish collected near a municipal wastewater outfall in Southern California (2008), Ecotoxicol. Environ. Saf., 69, 466-471.
[Belluti 2008] Belluti, F.; Piazzi, L.; Bisi, A.; Gobbi, S.; Bartolini, M.; Cavalli, A.; Valenti, P.; Rampa, A. Design, synthesis, and evaluation of benzophenone derivatives as novel acetylcholinesterase inhibitors (2008), Eur. J. Med. Chem., 44, 1341-1348.
[Ahmad 2008] Ahmad, I.; Fatima, I. Butyrylcholinesterase, lipoxygenase inhibiting and antifungal alkaloids from Isatis tinctoria (2008), J. Enzyme Inhib. Med. Chem., 23, 313-316.
[Ahmed 2008] Ahmed, M.; Batista, J.; Rocha, T.; Mazzanti, C.M.; Hassan, W.; Morsch, V.M.; Loro, V.L.; Thome, G.; Schetinger, M.R. Comparative study of the inhibitory effect of antidepressants on cholinesterase activity in Bungarus sindanus (krait) venom, human serum and rat striatum (2008), J. Enzyme Inhib. Med. Chem., 23, 912-917.
[Darvesh 2008] Darvesh, S.; Darvesh, K.V.; McDonald, R.S.; Mataija, D.; Walsh, R.; Mothana, S.; Lockridge, O.; Martin, E. Carbamates with differential mechanism of inhibition toward acetylcholinesterase and butyrylcholinesterase (2008), J. Med. Chem., 51, 4200-4212.
[Rivera-Becerril 2008] Rivera-Becerril, E.; Joseph-Nathan, P.; Perez-Alvarez, V.M.; Morales-Rios, M.S. Synthesis and biological evaluation of (-)- and (+)-debromoflustramine B and its analogues as selective butyrylcholinesterase inhibitors (2008), J. Med. Chem., 51, 5271-5284.
[Worek 2008] Worek, F.; Aurbek, N.; Wetherell, J.; Pearce, P.; Mann, T.; Thiermann, H. Inhibition, reactivation and aging kinetics of highly toxic organophosphorus compounds: Pig versus minipig acetylcholinesterase (2008), Toxicology, 244, 35-41.
[Orhan 2008a] Orhan, I.; Kartal, M.; Tosun, F.; Sener, B. Screening of various phenolic acids and flavonoid derivatives for their anticholinesterase potential (2008), Z. Naturforsch. C, 62, 829-832.
[Orhan 2008c] Orhan, I.; Kartal, M.; Kan, Y.; Sener, B. Activity of essential oils and individual components against acetyl- and butyrylcholinesterase (2008), Z. Naturforsch. C, 63, 547-553.
[Jung 2009] Jung, H.A.; Lee, E.J.; Kim, J.S.; Kang, S.S.; Lee, J.H.; Min, B.S.; Choi, J.S. Cholinesterase and BACE1 inhibitory diterpenoids from Aralia cordata (2009), Arch. Pharm. Res., 32, 1399-1408.
[Jung 2010] Jung, H.A.; Jung, Y.J.; Hyun, S.K.; Min, B.S.; Kim, D.W.; Jung, J.H.; Choi, J.S. Selective cholinesterase inhibitory activities of a new monoterpene diglycoside and other constituents from Nelumbo nucifera stamens (2010), Biol. Pharm. Bull., 33, 267-272.
[Katalinic 2010] Katalinic, M.; Rusak, G.; Domacinovic Barovic, J.; Sinko, G.; Jelic, D.; Antolovic, R.; Kovarik, Z. Structural aspects of flavonoids as inhibitors of human butyrylcholinesterase (2010), Eur. J. Med. Chem., 45, 186-192.
[Menichini 2009] Menichini, F.; Tundis, R.; Loizzo, M.; Bonesi, M.; Marrelli, M.; Statti, G.; Menichini, F.; Conforti, F. Acetylcholinesterase and butyrylcholinesterase inhibition of ethanolic extract and monoterpenes from Pimpinella anisoides V Brig. (Apiaceae) (2009), Fitoterapia, 80, 297-300.
[Suganthy 2010] Suganthy, N.; Karutha Pandian, S.; Pandima Devi, K. Neuroprotective effect of seaweeds inhabiting South Indian coastal area (Hare Island, Gulf of Mannar Marine Biosphere Reserve): Cholinesterase inhibitory effect of Hypnea valentiae and Ulva reticulata (2010), Neurosci. Lett., 468, 216-219.
[Frasco 2008] Frasco, M.; Fournier, D.; Carvalho, F.; Guilhermino, L. Does mercury interact with the inhibitory effect of dichlorvos on Palaemon serratus (Crustacea: Decapoda) cholinesterase? (2008), Sci. Total Environ., 404, 88-93.
[Shenouda 2009] Shenouda, J.; Green, P.; Sultatos, L. An evaluation of the inhibition of human butyrylcholinesterase and acetylcholinesterase by the organophosphate chlorpyrifos oxon (2009), Toxicol. Appl. Pharmacol., 241, 135-142.
[Frasco 2010] Frasco, M.F.; Erzen, I.; Stojan, J.; Guilhermino, L. Localization and properties of cholinesterases in the common prawn (Palaemon serratus): A kinetic-histochemical study (2010), Biol. Bull., 218, 1-5.
[Chen 2011] Chen, X.; Tikhonova, I.G.; Decker, M. Probing the mid-gorge of cholinesterases with spacer-modified bivalent quinazolinimines leads to highly potent and selective butyrylcholinesterase inhibitors (2011), Bioorg. Med. Chem., 19, 1222-1235.
[Wong 2010] Wong, K.K.; Ngo, J.C.; Liu, S.; Lin, H.Q.; Hu, C.; Shaw, P.C.; Wan, D.C. Interaction study of two diterpenes, cryptotanshinone and dihydrotanshinone, to human acetylcholinesterase and butyrylcholinesterase by molecular docking and kinetic analysis (2010), Chem. Biol. Interact., 187, 335-339.
[Valbonesi 2011] Valbonesi, P.; Brunelli, F.; Mattioli, M.; Rossi, T.; Fabbri, E. Cholinesterase activities and sensitivity to pesticides in different tissues of silver European eel, Anguilla anguilla (2011), Comp. Biochem. Physiol. C, 154, 353-359.
[Yoon 2013] Yoon, Y.K.; Ali, M.A.; Wei, A.C.; Choon, T.S.; Khaw, K.Y.; Murugaiyah, V.; Osman, H.; Masand, V.H. Synthesis, characterization, and molecular docking analysis of novel benzimidazole derivatives as cholinesterase inhibitors (2013), Bioorg. Chem., 49, 33-39.
[Torres 2012] Torres, J.M.; Lira, A.F.; Silva, D.R.; Guzzo, L.M.; SantAnna, C.M.; Kuemmerle, A.E.; Rumjanek, V.M. Structural insights into cholinesterases inhibition by harmane beta-carbolinium derivatives: A kinetics-molecular modeling approach (2012), Phytochemistry, 81, 24-30.
[Meirer 2016] Meirer, K.; Glatzel, D.; Kretschmer, S.; Wittmann, S.K.; Hartmann, M.; Bloecher, R.; Angioni, C.; Geisslinger, G.; Steinhilber, D.; Hofmann, B.; Fuerst, R.; Proschak, E. Design, synthesis and cellular characterization of a dual inhibitor of 5-lipoxygenase and soluble epoxide hydrolase (2016), Molecules, 22, 45.
[Saxena 2018] Saxena, A.; Belinskaya, T.; Schopfer, L.M.; Lockridge, O. Characterization of butyrylcholinesterase from porcine milk (2018), Arch. Biochem. Biophys., 652, 38-49 .
[Ali 2018] Ali, M.Y.; Seong, S.H.; Jung, H.A.; Jannat, S.; Choi, J.S. Kinetics and molecular docking of dihydroxanthyletin-type coumarins from Angelica decursiva that inhibit cholinesterase and BACE1 (2018), Arch. Pharm. Res., 41, 753-764 .
[Hagstrom 2017] Hagstrom, D.; Hirokawa, H.; Zhang, L.; Radic, Z.; Taylor, P.; Collins, E.S. Planarian cholinesterase in vitro characterization of an evolutionarily ancient enzyme to study organophosphorus pesticide toxicity and reactivation (2017), Arch. Toxicol., 91, 2837-2847 .
[Hagstrom 2018] Hagstrom, D.; Zhang, S.; Ho, A.; Tsai, E.S.; Radic, Z.; Jahromi, A.; Kaj, K.J.; He, Y.; Taylor, P.; Collins, E.S. Planarian cholinesterase molecular and functional characterization of an evolutionarily ancient enzyme to study organophosphorus pesticide toxicity (2018), Arch. Toxicol., 92, 1161-1176 .
[Pope 2015] Pope, C.; Uchea, C.; Flynn, N.; Poindexter, K.; Geng, L.; Brimijoin, W.S.; Hartson, S.; Ranjan, A.; Ramsey, J.D.; Liu, J. In vitro characterization of cationic copolymer-complexed recombinant human butyrylcholinesterase (2015), Biochem. Pharmacol., 98, 531-539 .
[Sultana 2017] Sultana, N.; Sarfraz, M.; Tanoli, S.T.; Akram, M.S.; Sadiq, A.; Rashid, U.; Tariq, M.I. Synthesis, crystal structure determination, biological screening and docking studies of N1-substituted derivatives of 2,3-dihydroquinazolin-4(1H)-one as inhibitors of cholinesterases (2017), Bioorg. Chem., 72, 256-267 .
[Wieckowska 2015] Wieckowska, A.; Wieckowski, K.; Bajda, M.; Brus, B.; Salat, K.; Czerwinska, P.; Gobec, S.; Filipek, B.; Malawska, B. Synthesis of new N-benzylpiperidine derivatives as cholinesterase inhibitors with beta-amyloid anti-aggregation properties and beneficial effects on memory in vivo (2015), Bioorg. Med. Chem., 23, 2445-2457 .
[Mohammed 2017] Mohammed, A.; Sneathen, J.; Frojen, S.G.; Kuo, L.; Dupureur, C.M. Stereospecific cholinesterase inhibition by O,S-diethylphenylphosphonothioate (2017), Bioorg. Med. Chem., 25, 3053-3058 .
[Nakayama 2017] Nakayama, K.; Schwans, J.P.; Sorin, E.J.; Tran, T.; Gonzalez, J.; Arteaga, E.; McCoy, S.; Alvarado, W. Synthesis, biochemical evaluation, and molecular modeling studies of aryl and arylalkyl di-n-butyl phosphates, effective butyrylcholinesterase inhibitors (2017), Bioorg. Med. Chem., 25, 3171-3181 .
[Corbin 2018] Corbin, J.M.; Kailemia, M.J.; Cadieux, C.L.; Alkanaimsh, S.; Karuppanan, K.; Rodriguez, R.L.; Lebrilla, C.B.; Cerasoli, D.M.; McDonald, K.A.; Nandi, S. Purification, characterization, and N-glycosylation of recombinant butyrylcholinesterase from transgenic rice cell suspension cultures (2018), Biotechnol. Bioeng., 115, 1301-1310 .
[Rodriguez-Fuentes 2016] Rodriguez-Fuentes, G.; Marin-Lopez, V.; Hernandez-Marquez, E. Cholinesterases in Gambusia yucatana biochemical characterization and its relationship with sex and total length (2016), Bull. Environ. Contam. Toxicol., 97, 776-780 .
[Dafferner 2017] Dafferner, A.J.; Lushchekina, S.; Masson, P.; Xiao, G.; Schopfer, L.M.; Lockridge, O. Characterization of butyrylcholinesterase in bovine serum (2017), Chem. Biol. Interact., 266, 17-27 .
[Mennillo 2017] Mennillo, E.; Casu, V.; Tardelli, F.; De Marchi, L.; Freitas, R.; Pretti, C. Suitability of cholinesterase of polychaete Diopatra neapolitana as biomarker of exposure to pesticides In vitro characterization (2017), Comp. Biochem. Physiol. C, 191, 152-159 .
[Begum 2018] Begum, S.; Nizami, S.S.; Mahmood, U.; Masood, S.; Iftikhar, S.; Saied, S. In-vitro evaluation and in-silico studies applied on newly synthesized amide derivatives of N-phthaloylglycine as butyrylcholinesterase (BChE) inhibitors (2018), Comput. Biol. Chem., 74, 212-217 .
[Altaf 2018] Altaf, A.A.; Hamayun, M.; Lal, B.; Tahir, M.N.; Holder, A.A.; Badshah, A.; Crans, D.C. Ferrocene-based anilides synthesis, structural characterization and inhibition of butyrylcholinesterase (2018), Dalton Trans., 47, 11769-11781 .
[Albendin 2017] Albendin, G.; Arellano, J.M.; Manuel-Vez, M.P.; Sarasquete, C.; Arufe, M.I. Characterization and in vitro sensitivity of cholinesterases of gilthead seabream (Sparus aurata) to organophosphate pesticides (2017), Fish Physiol. Biochem., 43, 455-464 .
[Larik 2018] Larik, F.A.; Shah, M.S.; Saeed, A.; Shah, H.S.; Channar, P.A.; Bolte, M.; Iqbal, J. New cholinesterase inhibitors for Alzheimers disease structure activity relationship, kinetics and molecular docking studies of 1-butanoyl-3-arylthiourea derivatives (2018), Int. J. Biol. Macromol., 116, 144-150 .
[Ferre 2018] Ferre, D.M.; Lentini, V.R.; Romano, R.R.; Luduena, H.R.; Jotallan, P.J.; Gorla, N.B.M. Reference values for acetyl and butyrylcholinesterases in cattle under actual management conditions, hepatic and renal function by application of chlorpyrifos (2018), J. Environ. Sci. Health B, 53, 191-198 .
[Rozengart 2017] Rozengart, E.; Yagodina, O.; Basova, N.; Saakov, V. Substrate-inhibitor specificity of cholinesterase and monoamine oxydase from optic ganglia of the pacific squid Todarodes pacificus and commander squid Berryteuthis magister (2017), J. Evol. Biochem. Physiol., 53, 111-122 .
[Zorbaz 2018] Zorbaz, T.; Malinak, D.; Marakovic, N.; Macek Hrvat, N.; Zandona, A.; Novotny, M.; Skarka, A.; Andrys, R.; Benkova, M.; Soukup, O.; Katalinic, M.; Kuca, K.; Kovarik, Z.; Musilek, K. Pyridinium oximes with ortho-positioned chlorine moiety exhibit improved physicochemical properties and efficient reactivation of human acetylcholinesterase inhibited by several nerve agents (2018), J. Med. Chem., 61, 10753-10766 .
[Kosak 2018] Kosak, U.; Brus, B.; Knez, D.; Zakelj, S.; Trontelj, J.; Pislar, A.; Sink, R.; Jukic, M.; Zivin, M.; Podkowa, A.; Nachon, F.; Brazzolotto, X.; Stojan, J.; Kos, J.; Coquelle, N.; Salat, K.; Colletier, J.P.; Gobec, S. The magic of crystal structure-based inhibitor optimization development of a butyrylcholinesterase inhibitor with picomolar affinity and in vivo activity (2018), J. Med. Chem., 61, 119-139 .
[Ali 2017] Ali, M.Y.; Seong, S.H.; Reddy, M.R.; Seo, S.Y.; Choi, J.S.; Jung, H.A. Kinetics and molecular docking studies of 6-formyl umbelliferone isolated from Angelica decursiva as an inhibitor of cholinesterase and BACE1 (2017), Molecules, 22, 1604-1616 .